RHEA:55240: 1-O-(1Z-octadecenoyl)-2-(9Z-octadecenoyl)-sn-glycero-3-phospho-N-hexadecanoyl-ethanolamine + H2O = 1-O-(1Z-octadecenyl)-sn-glycero-3-phospho-N-hexadecanoyl-ethanolamine + (9Z)-octadecenoate + H(+)

Left side:
- 1-O-(1Z-octadecenoyl)-2-(9Z-octadecenoyl)-sn-glycero-3-phospho-N-hexadecanoyl-ethanolamine [N-hexadecanoyl-1-[(1Z)-octadecenoyl]-2-oleoyl-sn-glycero-3-phosphoethanolamine(1−)]: CHEBI:138663; formula C57H109NO8P, charge -1; SMILES CCCCCCCC/C=C\CCCCCCCC(=O)O[C@H](CO/C=C\CCCCCCCCCCCCCCCC)COP(=O)([O-])OCCNC(=O)CCCCCCCCCCCCCCC
- H2O [water]: CHEBI:15377; formula H2O, charge 0; SMILES O
Right side:
- 1-O-(1Z-octadecenyl)-sn-glycero-3-phospho-N-hexadecanoyl-ethanolamine [1-(1Z-octadecenyl)-sn-glycero-3-phospho-(N-hexadecanoyl)ethanolamine(1−)]: CHEBI:137009; formula C39H77NO7P, charge -1; SMILES CCCCCCCCCCCCCCCC/C=C\OC[C@@H](O)COP(=O)([O-])OCCNC(=O)CCCCCCCCCCCCCCC
- (9Z)-octadecenoate [oleate]: CHEBI:30823; formula C18H33O2, charge -1; SMILES CCCCCCCC/C=C\CCCCCCCC(=O)[O-]
- H(+) [hydron]: CHEBI:15378; formula H, charge 1; SMILES [H+]
Reaction SMILES (left to right): CCCCCCCC/C=C\CCCCCCCC(=O)O[C@H](CO/C=C\CCCCCCCCCCCCCCCC)COP(=O)([O-])OCCNC(=O)CCCCCCCCCCCCCCC.[H]O[H]>>CCCCCCCCCCCCCCCC/C=C\OC[C@@H](O)COP(=O)([O-])OCCNC(=O)CCCCCCCCCCCCCCC.CCCCCCCC/C=C\CCCCCCCC(=O)[O-].[H+]
Status: approved, chemically balanced.
Specific form of: N-acyl-1-O-(1Z-alkenyl)-2-acyl-sn-glycero-3-phosphoethanolamine + H2O = N-acyl-1-O-(1Z-alkenyl)-sn-glycero-3-phosphoethanolamine + a fatty acid + H(+) (RHEA:75911)

Enzymes curated in Swiss-Prot (3 proteins, 3 organisms):
- Mus musculus (Mouse): Abhd4, (Lyso)-N-acylphosphatidylethanolamine lipase (Q8VD66; physiological direction left-to-right; experimental; PMID:25853435)
- Bos taurus (Bovine): ABHD4, (Lyso)-N-acylphosphatidylethanolamine lipase (Q5EA59; physiological direction left-to-right; by similarity)
- Homo sapiens (Human): ABHD4, (Lyso)-N-acylphosphatidylethanolamine lipase (Q8TB40; physiological direction left-to-right; by similarity)

Literature: PMID:25853435
